Pyrethrum extract (USP)
KEGG drug D05659
Also called: Chrysanthemum cinerariaefolium extract

Properties
Source: Tanacetum cinerariifolium
Component: Pyrethrins I, Pyrethrins II, other ester

Efficacy
Pediculicide

Classification
Anatomical Therapeutic Chemical (ATC) classification > P ANTIPARASITIC PRODUCTS, INSECTICIDES AND REPELLENTS > P03 ECTOPARASITICIDES, INCL. SCABICIDES, INSECTICIDES AND REPELLENTS > P03A ECTOPARASITICIDES, INCL. SCABICIDES > P03AC Pyrethrines, incl. synthetic compounds > P03AC01 Pyrethrum
Classification of Japanese OTC drugs > Agents for sanitation > 82 Pesticides
Risk category of Japanese OTC drugs > Second-class OTC drugs > Not used for human > Insecticides
Crude drugs > Dicot plants: asterids > Asteraceae (daisy family)

Comment
ATC code: P03AC01
Chemical structure group: DG01028

Cross-references
CAS: 89997-63-7
PubChem: 47207320
